One subsystem of yeast-GEM, a genome-scale metabolic model of Saccharomyces cerevisiae S288C, version 9.1.1: 17 reactions and 5 genes.

1. GDP-mannose antiport
   GDP-alpha-D-mannose [cytoplasm] + GMP [Golgi] -> GDP-alpha-D-mannose [Golgi] + GMP [cytoplasm]
   Genes: VRG4 [YGL225W]
   Evidence: PMID 9395539

2. GDP-alpha-D-mannose transport
   GDP-alpha-D-mannose [cytoplasm] <-> GDP-alpha-D-mannose [Golgi]
   Genes: VRG4 [YGL225W]

3. UDPgalactose transport
   UDP-D-galactose [cytoplasm] -> UDP-D-galactose [Golgi]
   Genes: HUT1 [YPL244C]
   Evidence: PMID 11284009

4. GDP transport
   GDP [Golgi] <-> GDP [cytoplasm]

5. H+ diffusion
   H+ [cytoplasm] <-> H+ [Golgi]

6. water diffusion
   H2O [cytoplasm] <-> H2O [Golgi]

7. ceramide transport
   ceramide backbone [Golgi] -> ceramide backbone [cytoplasm]
   Note: pseudo-reaction part of the SLIMEr formalism (PR #112); units in mg/gDWh

8. inositol phosphomannosylinositol phosphoceramide transport
   inositol phosphomannosylinositol phosphoceramide backbone [Golgi] -> inositol phosphomannosylinositol phosphoceramide backbone [cytoplasm]
   Note: pseudo-reaction part of the SLIMEr formalism (PR #112); units in mg/gDWh

9. inositol-P-ceramide transport
   inositol-P-ceramide backbone [Golgi] -> inositol-P-ceramide backbone [cytoplasm]
   Note: pseudo-reaction part of the SLIMEr formalism (PR #112); units in mg/gDWh

10. mannosylinositol phosphorylceramide transport
   mannosylinositol phosphorylceramide backbone [Golgi] -> mannosylinositol phosphorylceramide backbone [cytoplasm]
   Note: pseudo-reaction part of the SLIMEr formalism (PR #112); units in mg/gDWh

11. Calcium-transporting ATPase 2 (EC 3.6.3.8) (Golgi Ca(2+)-ATPase)
   H2O [Golgi] + Ca(2+) [cytoplasm] + ATP [Golgi] -> H+ [Golgi] + phosphate [Golgi] + Ca(2+) [Golgi] + ADP [Golgi]
   Genes: PMR1 [YGL167C]
   Note: added after new annotation (PR #142)

12. Anion/proton exchange transporter GEF1 (CLC protein GEF1) (ClC-A) (ClC-Y1) (Voltage-gated chloride channel) [Cleaved into: GEF1 N-terminal; GEF1 C-terminal]
   chloride [Golgi] <-> chloride [cytoplasm]
   Genes: GEF1 [YJR040W]
   Note: added after new annotation (PR #142)

13. Copper-transporting ATPase (EC 3.6.3.54) (Cu(2+)-ATPase)
   ATP [cytoplasm] + H2O [cytoplasm] + Cu2(+) [cytoplasm] -> ADP [cytoplasm] + H+ [cytoplasm] + phosphate [cytoplasm] + Cu2(+) [Golgi]
   Genes: CCC2 [YDR270W]
   Note: added after new annotation (PR #142)

14. phosphate transport
   phosphate [cytoplasm] <-> phosphate [Golgi]
   Note: added after Gapfilling (PR #185); rhea:32823; unknown transporter

15. UDP transport
   UDP [cytoplasm] <-> UDP [Golgi]
   Note: added after Gapfilling (PR #185); unknown transporter

16. UMP transport
   UMP [cytoplasm] <-> UMP [Golgi]
   Note: added after Gapfilling (PR #185); rhea:27926; unknown transporter

17. UDP-N-acetyl-alpha-D-glucosamine transport
   UDP-N-acetyl-alpha-D-glucosamine [cytoplasm] <-> UDP-N-acetyl-alpha-D-glucosamine [Golgi]
   Note: added after Gapfilling (PR #185); seed:rxn09342; unknown transporter

Subsystem: Transport [c, g]